Pathway figure: Myosin II Light Chain Phosphorylation Regulates Membrane Localization and Apoptotic Signaling of Tumor Necrosis Factor Receptor-1
Paper: Myosin II Light Chain Phosphorylation Regulates Membrane Localization and Apoptotic Signaling of Tumor Necrosis Factor Receptor-1. Yijun Jin, et al. J Biol Chem. ;276(32):30342-30349. PMC2823800, F8
Possible Homo sapiens genes, matched automatically to the figure's text: ACTB, ACTA2, ACTG1, TNF, TRADD, FADD, ACTG2, IRF6, TNFRSF1A, ACTC1, ACTA1

Caption: The stimulation of cells to increase intracellular Ca2+ leads to activation of MLCK and phosphorylation of myosin II RLC. RLC phosphorylation increases actin-associated myosin II ATPase activity and provides the motor activity to translocate a TNFR-1-associated vesicle from the Golgi to the plasma membrane or within the plasma membrane, where TNF binds and receptor trimerization occurs. Activated TNFR-1 recruits TRADD, FADD, and pro-caspase-8. Continued TNF stimulation may amplify or prolong increased intracellular Ca2+signaling by activating membrane calcium channels.
